Gambiriin B1
KEGG compound C17775

[Properties]
Formula: C30H26O11
Exact mass: 562.1475
Mol weight: 562.52

[Cross-references]
PubChem: 96024094
KNApSAcK: C00008932
NIKKAJI: J2.420.626B
